NtrC regulon
Xylella fastidiosa 9a5c, RegPrecise 3

Biological process: Nitrogen assimilation
Effector: Phosphorylated NtrB, signal histidine kinase
Regulator family: Fis
Regulator locus tag: XF1848
Regulog: NtrC - Xanthomonadales
Regulator type: Transcription factor
Regulation mode: activator (repressor)
Size: 3 genes in 2 operons
Method: comparative genomics reconstruction; positions are relative to the first gene's start codon

Regulated operons:
Operon glnA
  Site: TGCACCATATAAGTGCT at -35 (score 5.2)
  glnA (XF1842): Glutamine synthetase type I (EC 6.3.1.2)
Operon ntrB-ntrC
  Site: GGCCCTACATTGGTGCA at -17 (score 5.1)
  ntrB (XF1849): Nitrogen regulation protein NR(II) (EC 2.7.3.-)
  ntrC (XF1848): Nitrogen regulation protein NR(I), Fis family
